HIF-1 signaling (cancer)
KEGG network variation map nt06225, Homo sapiens
Category: Disease view; Cancer signaling

Members:
- HIF-1 signaling pathway (N00079): HIF1A == ARNT => (SLC2A1,VEGFA,TGFB,PDGFB,TGFA)
- Metals to HTF-1 signaling pathway (N01412): Metals -> ROS -> HIF1A == ARNT => VEGFA
- Loss of VHL to HIF-1 signaling pathway (N00080): (VHL*+RBX1+ELOC+ELOB+CUL2) // HIF1A == ARNT => (SLC2A1,VEGFA,TGFB,PDGFB,TGFA)
- Mutation-inactivated VHL to HIF-1 signaling pathway (N00081): (VHL*+RBX1+ELOC+ELOB+CUL2) // HIF1A == ARNT => (SLC2A1,VEGFA,TGFB,PDGFB,TGFA)
